Reaction: H2O2 + Levisoprenaline <-> 2 H2O + Oxidized L-isoproterenol (SABIO-RK)

Armoracia rusticana: peroxidase (EC 1.11.1.7), PRXC1A (P00433). Source: Reactivity of horseradish peroxidase compound II toward substrates: kinetic evidence for a two-step mechanism (PMID 11052672).
  - Levisoprenaline + H2O2 => H2O + Oxidized L-isoproterenol; rate law Ping Pong; 25 °C; concentration(Levisoprenaline) 0 to 0.025 M, concentration(H2O2) 0.0002 M, Vmax 3.7e-07 ± 3e-08 M s^-1, concentration(unknown compound) 1e-09 M, Km(Levisoprenaline) 0.0215 ± 0.0012 M, kcat 186 ± 16 s^-1